The Filamentous Cyanobacterial Septal Pore (Septum) Family (TC 1.V.1)
============================================================

Transporter Classification Database family. Class 1: Channels/Pores; subclass 1.V: . 3 transport systems.

1.V.1.1.1  Cyanobacterial septa (also called microplasmodesmata) between vegetative cells and between vegetative cells and N2-fixing heterocysts that appear to include at least 3 proteins: SepJ, which is a member of the DMT superfamily (2.A.7.3.81) and seems to transport acidic amino acids and other hydrophilic amino acids, as well as FraC, and FraD which seem to be cyanobacterium-specific (Nürnberg et al. 2015). FraC and FraD each have 4 or 5 and 5 TMSs, respectively, and are encoded in a single operon, fraCDE. The septa have a mean diameter of about 7 - 8 nm with varying numbers of nanopores (holes in the peptidoglycan) (Flores et al. 2018). Each septa has a cap and a cyanophycin plug as well as a cytoplasmic membrane-anchored tube crossing the intercellular space between cells. The AmiC amidase may drill holes in the peptidoglycan druing septal biogenesis to generate the nanopores. The septa can transport a variety of sugars, amino acids, peptides and 5-carboxyflorescein. Proteins that affect nanopore formation include the product of the alr3353 gene (SjcF1; 760 aas; a peptidoglycan binding protein LytM-like factor) which is homologous to B. subtilis proteins in gap junction-like structures (TC# 1.A.34.1.1-3) and the SpoIIA-SpoQ2 complex (TC# 9.B.70.1.1) (Flores et al. 2018).
Example: The septum proteins, FraC, FraD and SepJ of Anabaena (Nostoc) sp. strain PCC 7120 FraC, 179 aas and 4 or 5 TMSs, P46078 FraD, 343 aas and 5 TMSs, P46079 SepJ, see 2.A.7.3.81
Substrates: amino acid, beta-Asp-Arg, glutamine, esculin, calcein
Proteins: fraC (P46078) - Filament integrity protein FraC - Nostoc sp. (strain PCC 7120 / SAG 25.82 / UTEX 2576) - 4 TMS - Cell membrane / Multi-pass membrane protein; alr2393 (P46079) - Uncharacterized protein alr2393 - Nostoc sp. (strain PCC 7120 / SAG 25.82 / UTEX 2576) - 5 TMS; K7VSJ1 - Cell adhesion protein - Anabaena sp. 90 - 10 TMS

1.V.1.1.2  FraCD/SepJ with FraC of 172 aas with 4 TMSs, FraD of 193 aas with 5 TMSs, and SepJ (DUF6) of 566 aas with 10 C-terminal TMSs and a long N-terminal hydrophilic domain.
Example: FraCD/SepJ of Arthrospira platensis (Spirulina platensis)
Substrates: amino acid
Proteins: D4ZWE0 - Filament integrity protein - Arthrospira platensis (strain NIES-39 / IAM M-135) - 4 TMS; D4ZWD9 - Uncharacterized protein - Arthrospira platensis (strain NIES-39 / IAM M-135) - 4 TMS; D5A2X1 - DUF6 transmembrane protein - Arthrospira platensis (strain NIES-39 / IAM M-135) - 10 TMS

1.V.1.1.3  FraCD/SepJ; FraC, 194 aas with 4 or 5 TMSs; FraD, 180 aas with 4 TMSs; and SepJ, 431 aas with 10 TMSs. SepJ is a DMT superfamiy member.
Example: FraCD/SepJ of Roseofilum reptotaenium FraC, OJJ18935, 194 aas with 4 or 5 TMSs FraD, OFF18936, 180 aas with 4 TMSs SepJ, OJJ22670, 431 aas with 10 C-terminal TMSs
Substrates: amino acid
Proteins: OJJ18935.1 - hypothetical protein BI308_21925 - Roseofilum reptotaenium AO1-A - 4 TMS; OJJ18936 - OJJ18936.1 hypothetical protein BI308_21930 - Roseofilum reptotaenium AO1-A - 4 TMS; OJJ22670 - OJJ22670.1 hypothetical protein BI308_19595 - Roseofilum reptotaenium AO1-A - 10 TMS